Pathway figure: Sialic acid O-acetylation: From biosynthesis to roles in health and disease
Paper: Sialic acid O-acetylation: From biosynthesis to roles in health and disease. Eline A. Visser, et al. J Biol Chem. 2021 Aug;297(2):100906. PMC8319020, F1
Candidate Homo sapiens genes, from OCR of the figure and alias matching: SIAE, SLC35A1, CMAS, CASD1

Caption: Structure, biosynthesis, and distribution in humans of O-acetylated sialic acids.A, structure of the nine-carbon (C-1 to C-9) sialic acid backbone and the natural modification sites (R2, R4-R9) with naturally occurring modifications indicated. Modifications at C-5 form the frequent sialic acid types N-acetylneuraminic acid (Neu5Ac), 2-keto-3-deoxynononic acid (KDN), and N-glycolylneuraminic acid (Neu5Gc). O-acetylation (Ac) can occur at the positions C-4, and C-7/8/9. B, presentation of the biosynthetic pathway of O-Ac-Sias in mammalian cells. Sialic acids (red diamond) are conjugated to cytidine 5′-monophosphate (CMP) via the nuclear enzyme CMAS and are transported into the Golgi system via the CMP-sialic acid transporter SLC35A1. CASD1 acetylates CMP-sialic acids at position C-7 or C-9 using Ac-CoA as acetyl donor. Sialyltransferases conjugate O-acetylated sialic acids (with CMP as leaving group) to the glycans of glycoproteins and glycolipids that exit the Golgi system via the secretory pathway. For so far unknown reasons, glycoproteins and glycolipids carrying O-acetylated sialic acids appear also to remain inside the Golgi system. Deacetylation is mediated by the sialic acid esterase SIAE that is localized extracellularly and in intracellular compartments. C, tissue distribution of O-acetylated sialic acids in the human body.
